Wnt signaling pathway and pluripotency
Rattus norvegicus pathway, WikiPathways WP1288
This pathway was inferred from Homo sapiens pathway WP399(r29616)] with a 94% conversion rate.
Classified as: Wnt signaling, canonical pathway

This pathway was adapted from several resources and is designed to provide a theoretical frame-work for examining 
Wnt signaling and interacting components in the context of embryonic stem-cell pluripotency and self-renewal. 
A central organizing theme of this pathway are known drug targets which promote self-renewal or pluripotency (BIO and IQ-1) 
and implicated upstream regulators of the core pluripotency transcriptional components (e.g. Nanog).  It should be noted 
that it is unclear whether all the depicted components participate in this pathway in human embryonic stem cells. 
Interactions and object/gene groups for the pathway exist for the majority of components.

Steps of the pathway (the order is not curated; it follows the arrows of the diagram):
1. (Wnt3a, Wnt10b, Wnt2b, Wnt16, Wnt2, Wnt9b, Wnt5a, Wnt1, Wnt6, Wnt11, Wnt3, Wnt7a, Wnt4, Wnt10a, Wnt7b, Wnt5b) -> (Fzd8, FZD10, Fzd2, Fzd4, Fzd9, Fzd6, FZD7 (Cdk15), FZD3, Fzd5, Fzd1)
2. (Fzd8, FZD10, Fzd2, Fzd4, Fzd9, Fzd6, FZD7 (Cdk15), FZD3, Fzd5, Fzd1) -> Prkci:Prkca:Prkcq:Prkcb:Prkd1:Prkcz:Prkcc:Prkce:Prkch:Prkcd complex (dashed line)
3. (Fzd8, FZD10, Fzd2, Fzd4, Fzd9, Fzd6, FZD7 (Cdk15), FZD3, Fzd5, Fzd1) -> (DVL2, Dvl1, Dvl3) (dashed line)
4. (DVL2, Dvl1, Dvl3) -> Cytoskeleton (dashed line)
5. (DVL2, Dvl1, Dvl3) -> Racgap1:Rhoa complex
6. (DVL2, Dvl1, Dvl3) -> (Ppp2r5e, Ppp2r5c) (dashed line)
7. (DVL2, Dvl1, Dvl3) -> FRAT1 (dashed line)
8. (DVL2, Dvl1, Dvl3) -| (Axin2, Axin1)
9. Racgap1:Rhoa complex -> (Mapk10, Mapk9)
10. (Mapk10, Mapk9) -> Apoptosis
11. (Ppp2r5e, Ppp2r5c) -| (Axin2, Axin1)
12. (Axin2, Axin1) <-> Apc:Gsk3b complex (inhibited by FRAT1)
13. (Lrp6, Ldlr, Lrp5) -> (DVL2, Dvl1, Dvl3) (dashed line)
14. BIO -| Apc:Gsk3b complex
15. Csnk1e -> (Axin2, Axin1) (dashed line)
16. Map3k7 -> Nlk
17. Nlk -| Tcf/Lef-1
18. Stabilized beta-catenin -> Phosphorylated beta-catenin (with Apc:Gsk3b complex)
19. Phosphorylated beta-catenin -> Ubiquitin Tagged beta-catenin
20. Ubiquitin Tagged beta-catenin -> 26S Proteasome Degradation
21. Fbxw2:Pafah1b1 complex -> Phosphorylated beta-catenin
22. Ctnnb1 -> Tcf/Lef-1
23. (Ctbp1, Groucho, Ctbp2) -| Tcf/Lef-1
24. Tp53 -| Nanog
25. Tcf7_predicted:LOC679869:Lef1:Tcf3 (Tcf7l1) complex -| Nanog
26. Foxd3 -> Nanog
27. Ctnnd1 -| Zbtb33
28. Zbtb33 -| Mmp7:Jun:Plau:Ppard:Myc:Ccnd1:Fosl1:Ccnd3:Cd44:Ccnd2 complex
29. Zbtb33 -> Wnt11
30. Mmp7:Jun:Plau:Ppard:Myc:Ccnd1:Fosl1:Ccnd3:Cd44:Ccnd2 complex -> Differentiation
31. TR: Transcriptional Regulation -> Promotes Differentiation
32. Crebbp is linked to Lef1
33. Crebbp -> Sox2:Pou5f1 complex
34. Sox2:Pou5f1 complex is linked to Nanog
35. Sox2:Pou5f1 complex -> Nanog
36. Sox2:Pou5f1 complex -> Pluripotency
37. PP2A -> Nkd1
38. PP2A -> Ep300
39. Ep300 is linked to Lef1 (also taking part, side not shown in the drawing: Nfya)
40. Ep300 -> Mmp7:Jun:Plau:Ppard:Myc:Ccnd1:Fosl1:Ccnd3:Cd44:Ccnd2 complex
41. IQ1 -| Ppp2ca:Ppp2cb:Ppp2r1a:Ppm1j:Ppp2r2b:PPP2R3B:Ppp2r1b:Ppp2r2a:Ppp2r2c:Ppp2r3a:Ppp2r4 (Ptpa) complex

Gene products (97): Fzd8, Apc, Ctbp1, Mmp7, Dvl2, Ctnnb1, Wnt3a, Jun, Fzd10, Nfya, Prkci, Wnt10b, Plau, Wnt2b, Crebbp, Ppp2ca, Ppp2cb, Tcf7, LOC679869, Prkca, Lef1, Sox2, Zbtb33, Racgap1, Mapk10, Fzd2, Wnt16, Wnt2, Wnt9b, Wnt5a, Ppp2r1a, Tcf7l1, Ppard, Ep300, Prkcq, Fbxw2, Nlk, Ppm1j, Wnt1, Prkcb, Prkd1, Foxd3, Myc, Wnt6, Dvl1, Pafah1b1, Wnt11, Tp53, Ccnd1, Wnt3, Ppp2r2b, Mapk9, Ppp2r3b, Pou5f1, Wnt7a, Ctbp2, Ppp2r1b, Ppp2r5e, Prkcz, Lrp6, Fzd4, Dvl3, Fosl1, Axin2, Fzd9, Rhoa, Fzd6, Nkd1, Cdk15, Nkd2, Frat1, Axin1, Nanog, Ppp2r5c, Gsk3b, Wnt4, Ppp2r2a, Csnk1e, Ppp2r2c, Fzd3, Ctnnd1, Wnt10a, Ldlr, Map3k7, Prkce, Fzd5, Ccnd3, Ppp2r3a, Prkch, Cd44, Wnt7b, Wnt5b, Fzd1, Prkcd, Ptpa, Lrp5, Ccnd2

Diagram labels: Protein Kinase C; Frizzled Ligands; Recruitment to Unknown Ubiquitin Conjugating Enzyme; Nucleus
Notes on components:
- Wnt11: Non-canonical Wnt signaling enhances differentiation of human circulating progenitor cells to cardiomyogenic cells. PMID: 15701629
References:
- Sato N et al. (2006) Manipulation of self-renewal in human embryonic stem cells through a novel pharmacological GSK-3 inhibitor. Methods Mol Biol. PMID 16881513
- Pereira L et al. (2006) Repression of Nanog gene transcription by Tcf3 limits embryonic stem cell self-renewal. Mol Cell Biol. PMID 16894029
- Miyabayashi T et al. (2007) Wnt/beta-catenin/CBP signaling maintains long-term murine embryonic stem cell pluripotency. Proc Natl Acad Sci U S A. PMID 17372190
- Kegg version of this pathway http://www.genome.jp/kegg/pathway/hsa/hsa04310.html. KEGG Pathway hsa04310